MNXR169566: reaction in the MetaNetX namespace

Reaction: AH2 (MNXM1105763) + (5Z,8Z,11Z,14Z,17Z)-eicosapentaenoate (MNXM727959) + O2 (MNXM735438) = (11R)-hydroxy-(5Z,8Z,12E,14Z,17Z)-eicosapentaenoate (MNXM33215) + A (MNXM35) + H2O (WATER)
Not balanced or not checked.
Compounds:
- AH2 (MNXM1105763; chebi:17499), H4*, charge 0, SMILES [H][*]([H])([H])[H]
- (5Z,8Z,11Z,14Z,17Z)-eicosapentaenoate (MNXM727959; chebi:58562), C20H29O2, charge -1, SMILES CC/C=C\C/C=C\C/C=C\C/C=C\C/C=C\CCCC(=O)[O-]
- O2 (MNXM735438; chebi:15379), O2, charge 0, SMILES O=O
- (11R)-hydroxy-(5Z,8Z,12E,14Z,17Z)-eicosapentaenoate (MNXM33215; chebi:90820), C20H29O3, charge -1, SMILES CC/C=C\C/C=C\C=C\[C@H](O)C/C=C\C/C=C\CCCC(=O)[O-]
- A (MNXM35; chebi:13193), H4*, charge 0, SMILES [H][*]([H])([H])[H]
- H2O (WATER; mnx:WATER), H2O, charge 0, SMILES [H]O[H]

The same reaction in each source database:
- Rhea 50848: (5Z,8Z,11Z,14Z,17Z)-eicosapentaenoate + AH2 + O2 = (11R)-hydroxy-(5Z,8Z,12E,14Z,17Z)-eicosapentaenoate + A + H2O
